Penicillium chrysogenum, a Vintage Model with a Cutting-Edge Profile in Biotechnology
Penicillium chrysogenum, a Vintage Model with a Cutting-Edge Profile in Biotechnology. Francisco Fierro, et al. Microorganisms. 2022 Mar;10(3):573. PMC8954384, F1

Outline of the penicillin biosynthetic pathway, showing the enzymes involved and the clustered genes encoding each enzyme.
